Organism: Mus musculus
Assembly: Heterotetramer

Components:
Pdgfrb (Platelet-derived growth factor receptor beta, UniProt P05622), 1 copy
Pdgfra (Platelet-derived growth factor receptor alpha, UniProt P26618), 1 copy
Pdgfb (Platelet-derived growth factor subunit B, UniProt P31240), 2 copies

EC: 2.7.10.1
ChEMBL targets: CHEMBL2096980
Evidence: biological system reconstruction evidence based on homology evidence used in manual assertion (ECO:0005610)
References: PMID 15207811, PMID 8440729, PMID 19030102

Complex: PDGF receptor alpha-beta - PDGF-BB complex
Complex Portal accession: CPX-2907
Also called: PDGFRA-PDGFRB-PDGFB heterotetramer; PDGFRA-PDGFRB-PDGFB complex; PDGFR alpha-beta - PDGF-BB heterotetramer; PDGFR alpha-beta - PDGF-BB complex; PDGFR receptor alpha-beta - PDGF-BB heterotetramer

Platelet-derived growth factor (PDGF) receptors alpha and beta (PDGFRalpha-beta) that are activated by their bound ligand, PDGF B-chain. PDGFRalpha-beta is a tyrosine-protein kinase that acts as a cell-surface receptor for PDGFB, and its related C- and D-chains, PDGFC (Q8CI19) and PDGFD (Q925I7). It autophosphorylates on multiple tyrosines upon ligand binding initiating several signalling cascades and phosphorylation of downstream targets. Growth factor that plays an essential role in the regulation of embryonic development, cell proliferation, cell migration, survival and chemotaxis. Potent mitogen for cells of mesenchymal origin. Required for normal proliferation and recruitment of pericytes and vascular smooth muscle cells in the central nervous system, skin, lung, heart and placenta. Required for normal blood vessel development, and for normal development of kidney glomeruli. Plays an important role in wound healing.

Properties: Heterotetramer, consisting of a dimeric ligand, PDGF-BB (CPX-2905), and two receptor subunits, PDGFRalpha and PDGFRbeta, that dimerise upon ligand binding.

Gene Ontology: platelet-derived growth factor receptor binding (GO:0005161); platelet-derived growth factor receptor-beta signaling pathway (GO:0035791); growth factor activity (GO:0008083); platelet-derived growth factor receptor-alpha signaling pathway (GO:0035790); platelet-derived growth factor receptor-ligand complex (GO:1990270); peptidyl-tyrosine autophosphorylation (GO:0038083); platelet-derived growth factor beta-receptor activity (GO:0005019); platelet-derived growth factor alpha-receptor activity (GO:0005018)